Equation: all-trans-retinol--[retinol-binding protein] + a 1,2-diacyl-sn-glycero-3-phosphocholine = apo--[retinol-binding protein] + an all-trans-retinyl ester + a 2-acyl-sn-glycero-3-phosphocholine
Left side:
- all-trans-retinol--[retinol-binding protein]: GENERIC:14428; reactive part all-trans-retinol (CHEBI:17336); reactive part an L-alpha amino acid residue (CHEBI:83228)
- a 1,2-diacyl-sn-glycero-3-phosphocholine [1,2-diacyl-sn-glycero-3-phosphocholine]: CHEBI:57643; formula C10H18NO8PR2, charge 0; SMILES [1*]C(=O)OC[C@H](COP(=O)([O-])OCC[N+](C)(C)C)OC([2*])=O
Right side:
- apo--[retinol-binding protein]: GENERIC:14426; reactive part an L-alpha amino acid residue (CHEBI:83228)
- an all-trans-retinyl ester [all-trans-retinyl ester]: CHEBI:63410; formula C21H29O2R, charge 0; SMILES *C(=O)OC/C=C(C)/C=C/C=C(C)/C=C/C1=C(C)CCCC1(C)C
- a 2-acyl-sn-glycero-3-phosphocholine [2-acyl-sn-glycero-3-phosphocholine]: CHEBI:57875; formula C9H19NO7PR, charge 0; SMILES [1*]C(=O)O[C@H](CO)COP(=O)([O-])OCC[N+](C)(C)C
Reaction SMILES (left to right): CC1=C(/C=C/C(C)=C/C=C/C(C)=C/CO)C(C)(C)CCC1.*N[C@@H](*)C(*)=O.[1*]C(=O)OC[C@]([H])(COP(=O)([O-])OCC[N+](C)(C)C)OC([2*])=O>>*N[C@@H](*)C(*)=O.*C(=O)OC/C=C(C)/C=C/C=C(C)/C=C/C1=C(C)CCCC1(C)C.[1*]C(=O)O[C@H](CO)COP(=O)([O-])OCC[N+](C)(C)C
Status: approved, chemically balanced.
General form of 3 reaction(s):
- 1,2-diheptanoyl-sn-glycero-3-phosphocholine + all-trans-retinol--[retinol-binding protein] = all-trans-retinyl heptanoate + 2-heptanoyl-sn-glycero-3-phosphocholine + apo--[retinol-binding protein] (RHEA:55320)
- all-trans-retinol--[retinol-binding protein] + 1,2-dihexadecanoyl-sn-glycero-3-phosphocholine = apo--[retinol-binding protein] + all-trans-retinyl hexadecanoate + 2-hexadecanoyl-sn-glycero-3-phosphocholine (RHEA:56244)
- 1,2-didodecanoyl-sn-glycero-3-phosphocholine + all-trans-retinol--[retinol-binding protein] = 2-dodecanoyl-sn-glycero-3-phosphocholine + all-trans-retinyl dodecanoate + apo--[retinol-binding protein] (RHEA:56248)

Enzymes curated in Swiss-Prot (4 proteins, 4 organisms):
- Bos taurus (Bovine): LRAT (Q9BGL2; physiological direction left-to-right; experimental; PMID:2722792)
- Homo sapiens (Human): LRAT (O95237; physiological direction left-to-right; curator inference; PMID:10819989)
- Mus musculus (Mouse): Lrat (Q9JI60; physiological direction left-to-right; curator inference; PMID:20628054)
- Rattus norvegicus (Rat): Lrat (Q9JI61; physiological direction left-to-right; by similarity)

Literature: PMID:2722792, PMID:8489497, PMID:9767084, PMID:3410848, PMID:9920938

Enzyme classification: EC 2.3.1.135, phosphatidylcholine--retinol O-acyltransferase
Gene Ontology function: GO:0047173 phosphatidylcholine-retinol O-acyltransferase activity
Cross-references: MetaCyc 2.3.1.135-RXN; KEGG R04514
Rhea entry RHEA:17469.
